MNXR192537: reaction in the MetaNetX namespace

Reaction: FMN-N(5)-peroxide (MNXM1129565) + uracil (MNXM1368456) = 2 H(+) (MNXM1) + (Z)-3-ureidoacrylate (MNXM4213) + FMN-N(5)-oxide (MNXM747794)
Mass and charge balanced.
Compounds:
- FMN-N(5)-peroxide (MNXM1129565; chebi:176498), C17H21N4O11P, charge -2, SMILES CC1=C(C)C=C2C(=C1)N(C[C@H](O)[C@H](O)[C@H](O)COP(=O)([O-])[O-])C1=C(C(=O)NC(=O)N1)N2OO
- uracil (MNXM1368456; chebi:17568), C4H4N2O2, charge 0, SMILES O=C1C=CNC(=O)N1
- H(+) (MNXM1; mnx:PROTON), H, charge 1, SMILES [H+]
- (Z)-3-ureidoacrylate (MNXM4213; chebi:59891), C4H5N2O3, charge -1, SMILES NC(=O)N/C=C\C(=O)[O-]
- FMN-N(5)-oxide (MNXM747794; chebi:144890), C17H18N4O10P, charge -3, SMILES CC1=C(C)C=C2C(=C1)N(C[C@H](O)[C@H](O)[C@H](O)COP(=O)([O-])[O-])C1=NC(=O)[N-]C(=O)C1=[N+]2[O-]

The same reaction in each source database:
- Rhea 62360: FMN-N(5)-peroxide + uracil = (Z)-3-ureidoacrylate + FMN-N(5)-oxide + 2 H(+)
